MNXR157478: reaction in the MetaNetX namespace

Reaction: diphosphate + AMP + Fluvastatin-CoA form = ATP + CoA + Fluvastatin
Not balanced or not checked.
Compounds:
- diphosphate (MNXM11; chebi:33019), HO7P2, charge -3, SMILES [H]OP(=O)([O-])OP(=O)([O-])[O-]
- AMP (MNXM728294; chebi:456215), C10H12N5O7P, charge -2, SMILES NC1=NC=NC2=C1N=CN2[C@@H]1O[C@H](COP(=O)([O-])[O-])[C@@H](O)[C@H]1O
- Fluvastatin-CoA form (MNXM744700; biggM:fvscoa)
- ATP (MNXM3; chebi:30616), C10H12N5O13P3, charge -4, SMILES NC1=NC=NC2=C1N=CN2[C@@H]1O[C@H](COP(=O)([O-])OP(=O)([O-])OP(=O)([O-])[O-])[C@@H](O)[C@H]1O
- CoA (MNXM727276; chebi:57287), C21H32N7O16P3S, charge -4, SMILES CC(C)(COP(=O)([O-])OP(=O)([O-])OC[C@H]1O[C@@H](N2C=NC3=C2N=CN=C3N)[C@H](O)[C@@H]1OP(=O)([O-])[O-])[C@@H](O)C(=O)NCCC(=O)NCCS
- Fluvastatin (MNXM744699; biggM:fvs), C24H25FNNaO4, charge 0, SMILES CC(C)N1C2=CC=CC=C2C(C2=CC=C(F)C=C2)=C1C=CC(O)CC(O)CC(=O)O[Na]

The same reaction in each source database:
- BiGG FVSCOAhc: AMP C10H12N5O7P + Diphosphate + Fluvastatin-CoA form = ATP C10H12N5O13P3 + Coenzyme A + Fluvastatin
